Transcriptome and metabolome analysis to reveal major genes of saikosaponin biosynthesis in Bupleurum chinense
Transcriptome and metabolome analysis to reveal major genes of saikosaponin biosynthesis in Bupleurum chinense. Yilian He, et al. BMC Genomics. 2021;22:839. PMC8603497, F4

Differential expression of genes among the root, stem, leaf and flower in the saikosaponin biosynthetic pathway. AACT, acetoacetyl CoA transferase; HMGS, HMG-CoA synthase; HMGR, HMG-CoA reductase; MVK, mevalonate kinase; PMK, phosphomevalonate kinase; MVD, mevalonate diphosphate decarboxylase; DXS, 1-deoxy- D -xylulose-5-phosphate synthase; DXR, 1-deoxy- D -xylulose 5-phosphate reductoisomerase; IDI, isopentenyl-diphosphate delta-isomerase; GPS. geranifolium diphosphate synthetase; FPPS, farnesyl diphosphate synthase; SS, squalene synthase; SE, squalene epoxidase; β-AS, β-amyrin synthase; P450, cytochromes P450; UGT, uridine diphosphate glycosyltransferases

Candidate Homo sapiens genes, from OCR of the figure and alias matching: MVK, MVD, BAS, KLHL27
